Organism: Yersinia pestis bv. Antiqua (strain Angola)

Sub-pathway: succinate from succinyl-CoA (ligase route)
Step 1 of 1: Succinate--CoA ligase [ADP-forming] subunit beta, gene sucC (YpAngola_A1386), UniProt A9R2F2, EC 6.2.1.5
  succinyl-CoA + ADP + phosphate => succinate + ATP + CoA [RHEA:17661]
  succinyl-CoA + GDP + phosphate => GTP + succinate + CoA [RHEA:22120]
  Cofactors: Mg(2+)
  Evidence for the pathway: by sequence model

Pathway: tricarboxylic acid cycle (carbohydrate metabolism) in Yersinia pestis bv. Antiqua (strain Angola).
